EC 1.1.1.123: sorbose 5-dehydrogenase (NADP(+))

Other names: 5-ketofructose reductase
Class: Oxidoreductases (EC 1.-.-.-) > Acting on the CH-OH group of donors (EC 1.1.-.-) > With NAD(+) or NADP(+) as acceptor (EC 1.1.1.-)
Reaction catalysed:
- keto-L-sorbose + NADP(+) = 5-dehydro-D-fructose + NADPH + H(+)
Rhea reactions: keto-L-sorbose + NADP(+) = 5-dehydro-D-fructose + NADPH + H(+) (RHEA:15001)
